Amplification loop model of stress-induced apoptosis
A dp53/JNK-dependant feedback amplification loop is essential for the apoptotic response to stress in Drosophila. E Shlevkov, et al. Cell Death Differ. 2012 Mar;19(3):451-460. PMC3278728, F8

Amplification loop model of stress-induced apoptosis. We envisage stress-induced apoptosis as follows: an original stress event (irradiation, heat shock) induces dp53 function, which activates hid and rpr transcription and also the JNK pathway. The JNK pathway is also able to amplify dp53 transcription (and probably to induce rpr and hid as well). The activation of dronc because of Hid/Rpr function gives rise, on one hand, to the activation of effector caspases and, on the other, to an increase of both Dp53 and JNK levels, thus completing the amplification loop. This feedback is necessary for the completion of the apoptotic program, because in its absence there is a dramatic reduction in the amount of cell death. The model implies that the cell killing function of Dronc requires amplification of its own levels. This is achieved by its ability to induce dp53/JNK function. The model incorporates the functional interactions among the various factors involved, but it does not contemplate their interactions at the molecular level. Some of the molecular interactions between Hid, Rpr, Diap1, Dronc and Drice are well known,, but the mechanisms of activation of dp53 and JNK by Dronc and the specific molecular interactions between dp53 and JNK have not yet been described

Text mining of the figure suggests these Drosophila melanogaster genes: Dcp-1, rpr, hid, Dronc, Drice, Diap1
